Organism: Homo sapiens
Type: enzyme
EC: 2.7.11.1
Location: Cytoplasm
General function: Involved in protein kinase activity
Specific function: Mediates apoptosis and actin stress fiber dissolution
Domains: Pkinase (PF00069), PKK (PF12474)

Associated metabolites
Adenosine triphosphate; ADP

Gene Ontology
Function: atp binding; protein kinase activity; protein serine/threonine kinase activity; dna binding; nucleic acid binding; nuclease activity; adenyl ribonucleotide binding; adenyl nucleotide binding; purine nucleoside binding; nucleoside binding; kinase activity; transferase activity, transferring phosphorus-containing groups; transferase activity; hydrolase activity, acting on ester bonds; hydrolase activity; catalytic activity; binding
Process: cellular macromolecule metabolic process; nucleotide-excision repair; dna metabolic process; phosphorylation; dna repair; protein amino acid phosphorylation; macromolecule metabolic process; phosphate metabolic process; phosphorus metabolic process; cellular metabolic process; metabolic process

References
PMID 15489334, PMID 18669648, PMID 19690332, PMID 18691976, PMID 19369195, PMID 17081983, PMID 17525332, PMID 15164054, PMID 17287340, PMID 17344846, PMID 9039502, PMID 11149944, PMID 10699464

Protein: STE20-like serine/threonine-protein kinase (gene SLK, UniProt Q9H2G2, HMDBP09504, locus 10q24.33); also called CTCL tumor antigen se20-9, STE20-like kinase, STE20-related kinase, STE20-related serine/threonine-protein kinase, Serine/threonine-protein kinase 2, hSLK